Candidate Homo sapiens genes, from OCR of the figure and alias matching: SOS1, SOS2

Caption: Schematic overview of sodium uptake into tomato roots and transport into leaves. Na+ ions enter tomato root cells primarily through NSCC pathway. Na+ entering the cell is sensed by a yet undetermined sensory mechanism. Subsequently, Ca2+, ROS, and hormone (not shown) signaling pathways are activated. Ca2+ induces ROS production by RBOHs and ROS induces Ca2+ import. As one part of the Ca2+-signaling pathway, CIPKs, CBLs, and CDPKs become active and alter the global transcriptional profile in the nucleus. MAPKs activated by Ca2+-ROS- signaling pathway also transduce downstream gene transcription in the nucleus. These early signaling pathways result in activation of detoxification mechanisms. Cytosolic Ca2+ ions activate SOS3. SOS2 regulates ATPase, NHX2 and NHX4, increasing Na+/H+ and K+/H+ anti-transport activity in root vacuole and endosome. The kinase activity of SOS2 is negatively regulated by 14-3-3 proteins, and the inhibition on SOS2 is released by the Ca2+-mediated binding of PKS5 with 14-3-3. SOS1 activated by SOS2-SOS3 heterologous kinase complex is responsible for extruding Na+ out the root and partitioning Na+ in organs. J3 inhibits PKS5 kinase activity, activating the activity of PM H+-ATPases and generating a proton gradient required for Na+ transport of SOS1. CBL10-SOS2 complex triggers the separation of Na+ into leaf vacuole and the transport of Na+ ions from leaves to xylem, activates the tonoplast targets TPC1 and AVP1, maintaining an appropriate Na+/Ca2+ ratio and V-ATPase, and promotes the proton gradient necessary to energize the Ca2+ transport toward the vacuole through CAX1. HKT1;2 is involved in xylem Na+ unloading and Na+ uploading into the phloem, thus promoting Na+ recirculation from shoots to roots, which can be additionally regulated by HKT1;1 in roots. HAK20 transports and regulates the homeostasis of Na+ and K+. ADP, adenosine diphosphate; ATP, adenosine triphosphate; AVP1, H+-pyrophosphatase; CAX1, CATION EXCHANGER 1; CBL, calcineurin B-like protein; CDPKs, calcium-dependent protein kinases; CIPKs, CBL-interacting protein kinases; RBOHs, respiratory burst oxidase homologs; HAK, high-affinity K+ transporter; HKT, high K+ affinity transporter; J3, DNAJ HOMOLOG3; MAPK, mitogen-activated protein kinase; NHX, Na+/H+ exchanger; NSCCs, non-selective cation channels; PKS5, PROTEIN KINASE5; ROS, reactive oxygen species; SOS, salt overly sensitive; TFs, transcription factors; TPC1, TWO-PORE CHANNEL 1. The dashed lines indicate that the negative regulatory roles are released under salt stress.
Paper: Tomato salt tolerance mechanisms and their potential applications for fighting salinity: A review. Meng Guo, et al. Front Plant Sci. 2022;13:949541. PMC9515470, F1
Pathway figure: Tomato salt tolerance mechanisms and their potential applications for fighting salinity: A review
